gossypetin
Mus musculus, Comparative Toxicogenomics Database, MeSH C059922

Interactions in context:
- PPARA protein affects the susceptibility to gossypetin (PMID 23845592)
- PPARG protein affects the susceptibility to gossypetin (PMID 23845592)
